Organism: Homo sapiens

Complexes listed under this subunit:
[this subunit] x2 [PDB; PDB:2kdd]
Mitotic Spindle: PRC1, [this subunit] [SPIKE]

Subunit: CDCA8